UDP-quinovose (cpd22712) in ModelSEED biochemistry

formula C15H22N2O16P2, charge -2, mass 550.0; SMILES C[C@H]1O[C@H](OP(=O)([O-])OP(=O)([O-])OC[C@H]2O[C@@H](n3ccc(=O)[nH]c3=O)[C@H](O)[C@@H]2O)[C@H](O)[C@@H](O)[C@@H]1O; InChIKey DRDCJEIZVLVWNC-JZMIEXBBSA-L

Synonyms: UDP-D-quinovose; UDP-alpha-D-quinovose

MetaCyc CPD-10544

Consumed in:
- UDP-quinovose + gitoxigenin <=> UDP + H+ + gitoxigenin 3-O-beta-D-quinovoside (rxn57232)
- Cerberigenin + UDP-quinovose <=> UDP + H+ + digitoxigenin 3-O-beta-D-quinovoside (rxn59692)